A compound

[Properties]
Formula: C4H10N3O5P
Exact mass: 211.0358
Mol weight: 211.11

[Reactions]
ATP + Creatine <=> ADP + this compound (R01881, EC 2.7.3.2)
this compound + H2O <=> Creatine + Orthophosphate (R01882, EC 3.9.1.1)
this compound <=> Creatinine + Orthophosphate (R07420)

[Pathways]
Arginine and proline metabolism (map00330)
Metabolic pathways (map01100)

[Modules]
Creatine pathway (M00047)

[Classification]
Anatomical Therapeutic Chemical (ATC) classification > C CARDIOVASCULAR SYSTEM > C01 CARDIAC THERAPY > C01E OTHER CARDIAC PREPARATIONS > C01EB Other cardiac preparations > C01EB06 Fosfocreatine

Name of this compound: Phosphocreatine
KEGG compound C02305
Also called: N-Phosphocreatine; Creatine phosphate

[Comment]
ATC code: C01EB06

[Cross-references]
CAS: 67-07-2
PubChem: 5359
NIKKAJI: J4.848H
